Pathway figure: Metabolic Strategies of Melanoma Cells: Mechanisms, Interactions with the Tumor Microenvironment, and Therapeutic Implications
Paper: Metabolic Strategies of Melanoma Cells: Mechanisms, Interactions with the Tumor Microenvironment, and Therapeutic Implications. Grant M. Fischer, et al. Pigment Cell Melanoma Res. ;31(1):11-30. PMC5742019, F1
Automatic matches of the figure's words to Homo sapiens gene names (unchecked): NRAS, PTEN, MYC, BRAF, FASN, HK2, MTHFD1, ACLY, MTOR, IDH1, SHMT1, PHGDH, IDH2, GLS, HIF1A, MITF

Caption: Central carbon metabolism and one-carbon metabolism play critical roles in melanoma biology. Glycolysis produces ATP and intermediates that fuel the pentose-phosphate pathway (PPP) and serine-glycine/one-carbon metabolism pathways, which produce NADPH vital for maintaining the redox balance of the cell and for anabolic reactions. The TCA cycle uses acetyl-CoA derived from pyruvate or β-oxidation of fatty acids to produce NADH, which powers the ATP-generating electron-transport chain (ETC). The TCA cycle can also generate NADPH via isocitrate dehydrogenase 2 (IDH2). Like other tumor cells, the TCA cycle of melanoma cells can alternatively oxidize glutamine, which enters the TCA cycle as α-ketoglutarate (α-KG). In addition to its bioenergetic function, the TCA cycle produces critical biosynthetic precursors. Oxaloacetate (OAA) fuels reactions that generate NADPH via malic enzyme (ME) and also promotes nucleotide synthesis by supplying the cell with aspartate. Citrate provides the cell with acetyl-CoA necessary for fatty acid synthesis and acetylation reactions. Citrate also promotes NADPH production via isocitrate dehydrogenase 1 (IDH1). Signaling pathways play a critical role in determining which metabolic pathways are favored by melanoma cells. The MAPK and PI3K pathways promote glycolysis and the decoupling of glycolysis from the TCA cycle via HIF1α and MYC. However, through mechanisms currently unknown, a subset of melanomas highly expresses PGC1α, which promotes OXPHOS and makes the cells highly dependent on the oxidation of glutamine. GLUT1, glucose transporter 1; HK2, hexokinase 2; G6PD, glucose-6-phosphate dehydrogenase; PHGDH, phosphoglycerate dehydrogenase; ENO1, enolase 1; LDH, lactate dehydrogenase; SHMT1, serine hydroxymethyltransferase 1; MTHFD1, methylenetetrahydrofolate dehydrogenase 1; THF, tetrahydrofolate; DHF, dihydrofolate; MDH, malate dehydrogenase; FASN, fatty acid synthase; ACLY, ATP citrate lyase; PDH, pyruvate dehydrogenase; GLS, glutaminase; ALT, alanine aminotransferase; GDH, glutamate dehydrogenase. Red arrows indicate NADPH-producing reactions, blue bubbles indicate metabolites, orange bubbles indicate gene products known to regulate metabolic processes in melanomas, and green boxes indicate metabolic pathways.
